Adipogenesis

Organism: Homo sapiens
Source: Reactome R-HSA-9843745; GO: regulation of adipose tissue development (GO:1904177)

Adipogenesis is the process of development and differentiation of fat cells (adipocytes), the main cellular component of adipose tissues. Adipose tissues play an important role in the regulation of systemic energy levels. Two main types of adipocytes in mammals are white fat cells and brown fat cells. The third type, beige fat cells, are brown adipocyte-like cells that can develop in white adipose tissue in response to environmental stimuli.
The main function of white adipocytes is the storage and release of energy in the form of fatty acids in response to systemic metabolic cues.
The main function of both brown and beige adipocytes is the production of heat.
For review, please refer to Wang and Seale 2016.
Evidence (PubMed): 27552974

Parent pathway: Developmental Biology
Sub-pathways:
- Transcriptional regulation of white adipocyte differentiation
- Transcriptional regulation of brown and beige adipocyte differentiation

Genes (sub-pathways included) (110): ADIPOQ, ADIRF, ANGPTL4, BLNC1, BMP7, CARM1, CCNC, CCND3, CD36, CDK19, CDK4, CDK8, CEBPA, CEBPB, CEBPD, CHD3, CHD4, CHD9, CIDEA, COX7A1, CREBBP, DIO2, EBF1, EBF2, EGR2, ELOVL3, EP300, FABP4, FAM120B, GATAD2A, GATAD2B, HDAC1, HDAC2, HDAC3, HELZ2, HNRNPU, KLF4, KLF5, LEP, LPL, MBD3, MED1, MED10, MED11, MED12, MED13, MED13L, MED14, MED15, MED16, MED17, MED18, MED19, MED20, MED21, MED22, MED23, MED24, MED25, MED26, MED27, MED28, MED29, MED30, MED31, MED4, MED6, MED7, MED8, MED9, MTA1, MTA2, MTA3, NCOA1, NCOA2, NCOA3, NCOA6, NCOR1, NCOR2, NFKB1, NR2F2, PCK1, PLIN1, PPARA, PPARG, PPARGC1A, PPARGC1B, PRDM16, RBBP4, RBBP7, RELA, RXRA, SLC2A4, SMAD1, SMAD4, SMARCD3, SREBF1, SREBF2, TBL1X, TBL1XR1, TGFB1, TGS1, THRAP3, TNF, UCP1, WNT1, WNT10B, ZNF423, ZNF467, ZNF638